EC 1.3.1.2: dihydropyrimidine dehydrogenase (NADP(+))

Other names: dihydrothymine dehydrogenase; dihydrouracil dehydrogenase (NADP+)
Class: Oxidoreductases (EC 1.-.-.-) > Acting on the CH-CH group of donors (EC 1.3.-.-) > With NAD(+) or NADP(+) as acceptor (EC 1.3.1.-)
Reaction catalysed:
- 5,6-dihydrouracil + NADP(+) = uracil + NADPH + H(+)
Rhea reactions: 5,6-dihydrouracil + NADP(+) = uracil + NADPH + H(+) (RHEA:18093); 5,6-dihydrothymine + NADP(+) = thymine + NADPH + H(+) (RHEA:58284)
Comments:
- Also acts on dihydrothymine.
Cofactors recorded on its proteins: FMN (12), [4Fe-4S] cluster (12), FAD (11)
Pathways recorded on its proteins:
- Amino-acid biosynthesis; beta-alanine biosynthesis (12)
- Nucleotide metabolism; pyrimidine nucleotide metabolism (1)

Swiss-Prot proteins (12 in 12 organisms):
- Arabidopsis thaliana (Mouse-ear cress): PYD1 (Q9LVI9)
- Bos taurus (Bovine): DPYD (Q28007)
- Caenorhabditis briggsae: dpyd-1 (A8XKG6)
- Caenorhabditis elegans: dpyd-1 (Q18164)
- Danio rerio (Zebrafish) (Brachydanio rerio): dpyd (Q6NYG8)
- Dictyostelium discoideum (Social amoeba): pyd1 (Q55FT1)
- Drosophila melanogaster (Fruit fly): su(r) (Q9W374)
- Homo sapiens (Human): DPYD (Q12882)
- Mus musculus (Mouse): Dpyd (Q8CHR6)
- Pongo abelii (Sumatran orangutan) (Pongo pygmaeus abelii): DPYD (Q5R895)
- Rattus norvegicus (Rat): Dpyd (O89000)
- Sus scrofa (Pig): DPYD (Q28943)
